One subsystem of iLF82_1304, a genome-scale metabolic model of Escherichia coli LF82: 1 reaction and 1 gene.

- L-Galactonate [periplasm] + H+ [periplasm] → L-Galactonate [cytosol] + H+ [cytosol]. L-galactonate transport via proton symport (periplasm), encoded by LF82_627.

Subsystem: Tranpsort, Inner Membrane